ModelSEED biochemistry: compounds

CB3717 (cpd08546): formula C24H21N5O6, charge -2, mass 475.0; SMILES C#CCN(Cc1ccc2nc(N)[nH]c(=O)c2c1)c1ccc(C(=O)N[C@@H](CCC(=O)[O-])C(=O)[O-])cc1; InChIKey LTKHPMDRMUCUEB-IBGZPJMESA-L; KEGG C11737
m-Chlorophenylpiperazine (cpd08547): formula C10H14ClN2, charge 1, mass 196.0; SMILES Clc1cccc(N2CC[NH2+]CC2)c1; InChIKey VHFVKMTVMIZMIK-UHFFFAOYSA-O; synonyms 1-(3-Chlorophenyl)piperazine; MCPP; mCPP; KEGG C11738
SB 200646 (cpd08548): formula C15H14N4O, charge 0, mass 266.0; SMILES Cn1ccc2cc(NC(=O)Nc3cccnc3)ccc21; InChIKey OJZZJTLBYXHUSJ-UHFFFAOYSA-N; synonyms N-(1-Methyl-5-indolyl)-N'-(3-pyridyl)urea; KEGG C11739
SB 206553 (cpd08549): formula C17H16N4O, charge 0, mass 292.0; SMILES Cn1ccc2cc3c(cc21)CCN3C(=O)Nc1cccnc1; InChIKey QJQORSLQNXDVGE-UHFFFAOYSA-N; KEGG C11740
SB 221284 (cpd08550): formula C16H14F3N3OS, charge 0, mass 353.0; SMILES CSc1cc2c(cc1C(F)(F)F)N(C(=O)Nc1cccnc1)CC2; InChIKey OQZOXHCRSXYSPM-UHFFFAOYSA-N; KEGG C11741
SB 228357 (cpd08551): formula C22H17F4N3O2, charge 0, mass 431.0; SMILES COc1cc2c(cc1C(F)(F)F)N(C(=O)Nc1cc(F)cc(-c3cccnc3)c1)CC2; InChIKey RRJLJKRFFRZRAF-UHFFFAOYSA-N; KEGG C11742
SB 243213 (cpd08552): formula C22H19F3N4O2, charge 0, mass 428.0; SMILES Cc1cc2c(cc1C(F)(F)F)N(C(=O)Nc1ccc(Oc3cccnc3C)nc1)CC2; InChIKey ZETBBVYSBABLHL-UHFFFAOYSA-N; KEGG C11743
Salvarsan (cpd08553): formula C12H12As2Cl2N2O2, charge -2, mass 366.0; SMILES Nc1cc([As]=[As]c2ccc(O)c(N)c2)ccc1O.[Cl-].[Cl-]; InChIKey VLAXZGHHBIJLAD-UHFFFAOYSA-L; synonyms Arsphenamine; KEGG C11744
Succinyl sulfathiazole (cpd08554): formula C13H11N3O5S2, charge -2, mass 353.0; SMILES O=C([O-])CCC(=O)Nc1ccc(S(=O)(=O)[N-]c2nccs2)cc1; InChIKey JHCOPEAWPBXYPJ-UHFFFAOYSA-L; KEGG C11745
Floxacillin (cpd08555): formula C19H16ClFN3O5S, charge -1, mass 452.0; SMILES Cc1onc(-c2c(F)cccc2Cl)c1C(=O)N[C@@H]1C(=O)N2[C@@H]1SC(C)(C)[C@@H]2C(=O)[O-]; InChIKey UIOFUWFRIANQPC-JKIFEVAISA-M; synonyms Flucloxacillin; KEGG C11748
Penicillin T (cpd08556): formula C16H18N3O4S, charge -1, mass 348.0; SMILES CC1(C)S[C@@H]2[C@H](NC(=O)Cc3ccc(N)cc3)C(=O)N2[C@H]1C(=O)[O-]; InChIKey STWKKPXWUYGWTR-MBNYWOFBSA-M; synonyms (p-Aminobenzyl)penicillin; KEGG C11749
Pivampicillin (cpd08557): formula C22H30N3O6S, charge 1, mass 463.0; SMILES CC(C)(C)C(=O)OCOC(=O)[C@@H]1N2C(=O)[C@@H](NC(=O)[C@H]([NH3+])c3ccccc3)[C@H]2SC1(C)C; InChIKey ZEMIJUDPLILVNQ-ZXFNITATSA-O; KEGG C11750
Talampicillin (cpd08558): formula C24H24N3O6S, charge 1, mass 481.0; SMILES CC1(C)S[C@@H]2[C@H](NC(=O)[C@H]([NH3+])c3ccccc3)C(=O)N2[C@H]1C(=O)OC1OC(=O)c2ccccc21; InChIKey SOROUYSPFADXSN-SUWVAFIASA-O; KEGG C11751
Carfecillin (cpd08559): formula C23H21N2O6S, charge -1, mass 453.0; SMILES CC1(C)S[C@@H]2[C@H](NC(=O)C(C(=O)Oc3ccccc3)c3ccccc3)C(=O)N2[C@H]1C(=O)[O-]; InChIKey NZDASSHFKWDBBU-KVMCETHSSA-M; synonyms Carbenicillin phenyl; KEGG C11752
Acyl-D-Ala-D-Ala (cpd08562): formula C7H10N2O4R, charge -1, mass 187.0; SMILES *C(=O)N[C@H](C)C(=O)N[C@H](C)C(=O)[O-]; KEGG C11757
Mupirocin (cpd08563): formula C26H43O9, charge -1, mass 499.0; SMILES C/C(=C\C(=O)OCCCCCCCCC(=O)[O-])C[C@@H]1OC[C@H](C[C@@H]2O[C@H]2[C@@H](C)[C@H](C)O)[C@@H](O)[C@H]1O; InChIKey MINDHVHHQZYEEK-HBBNESRFSA-M; KEGG C11758
Amprotropine (cpd08564): formula C18H30NO3, charge 1, mass 308.0; SMILES CC[NH+](CC)CC(C)(C)COC(=O)C(CO)c1ccccc1; InChIKey ORXLOAFNULMXBG-UHFFFAOYSA-O; KEGG C11760
Tridihexethyl bromide (cpd08565): formula C21H36BrNO, charge 0, mass 80.0; SMILES CC[N+](CC)(CC)CCC(O)(c1ccccc1)C1CCCCC1.[Br-]; InChIKey NXKAZKHSCKBZCB-UHFFFAOYSA-M; KEGG C11761
Propantheline chloride (cpd08566): formula C23H30ClNO3, charge 0, mass 35.0; SMILES CC(C)[N+](C)(CCOC(=O)C1c2ccccc2Oc2ccccc21)C(C)C.[Cl-]; InChIKey BCKRMIBTFWVFEV-UHFFFAOYSA-M; KEGG C11762
Miotine (cpd08567): formula C12H19N2O2, charge 1, mass 223.0; SMILES CNC(=O)Oc1cccc(C(C)[NH+](C)C)c1; InChIKey KQOUPMYYRQWZLI-UHFFFAOYSA-O; KEGG C11763
Sarin (cpd08568): formula C4H10FO2P, charge 0, mass 140.0; SMILES CC(C)OP(C)(=O)F; InChIKey DYAHQFWOVKZOOW-UHFFFAOYSA-N; KEGG C11764
ProPAM (cpd08569): formula C7H10N2O, charge 0, mass 138.0; SMILES CN1C=CCC=C1/C=N/O; InChIKey ZWDNKJLSSOTOJV-SOFGYWHQSA-N; synonyms 1-Methyl-1,6-dihydropyridine-2-carbaldoxime; KEGG C11765
Rivastigmine (cpd08570): formula C14H23N2O2, charge 1, mass 251.0; SMILES CCN(C)C(=O)Oc1cccc([C@H](C)[NH+](C)C)c1; InChIKey XSVMFMHYUFZWBK-NSHDSACASA-O; KEGG C11766
Xanomeline (cpd08571): formula C14H23N3OS, charge 0, mass 281.0; SMILES CCCCCCOc1nsnc1C1=CCCN(C)C1; InChIKey JOLJIIDDOBNFHW-UHFFFAOYSA-N; KEGG C11767
Levonordefrin (cpd08572): formula C9H14NO3, charge 1, mass 184.0; SMILES C[C@H]([NH3+])[C@H](O)c1ccc(O)c(O)c1; InChIKey GEFQWZLICWMTKF-CDUCUWFYSA-O; synonyms alpha-Methylnoradrenaline; KEGG C11768
R-Soterenol (cpd08573): formula C12H20N2O4S, charge 0, mass 289.0; SMILES CC(C)[NH2+]C[C@H](O)c1ccc(O)c([N-]S(C)(=O)=O)c1; InChIKey CUVRQWZAXXYGOG-LBPRGKRZSA-O; KEGG C11769
Levalbuterol (cpd08574): formula C13H22NO3, charge 1, mass 240.0; SMILES CC(C)(C)[NH2+]C[C@H](O)c1ccc(O)c(CO)c1; InChIKey NDAUXUAQIAJITI-LBPRGKRZSA-O; synonyms (-)-Salbutamol; R-Salbutamol; KEGG C11770
Salmefamol (cpd08575): formula C19H26NO4, charge 1, mass 332.0; SMILES COc1ccc(CC(C)[NH2+]CC(O)c2ccc(O)c(CO)c2)cc1; InChIKey VPMWDFRZSIMDKW-UHFFFAOYSA-O; KEGG C11771
DCI (cpd08576): formula C11H16Cl2NO, charge 1, mass 248.0; SMILES CC(C)[NH2+]C[C@H](O)c1ccc(Cl)c(Cl)c1; InChIKey VKMGSWIFEHZQRS-NSHDSACASA-O; synonyms Dichloroisoproterenol; KEGG C11772
Epanolol (cpd08577): formula C20H24N3O4, charge 1, mass 370.0; SMILES N#Cc1ccccc1OCC(O)C[NH2+]CCNC(=O)Cc1ccc(O)cc1; InChIKey YARKMNAWFIMDKV-UHFFFAOYSA-O; KEGG C11773
Primidolol (cpd08578): formula C17H24N3O4, charge 1, mass 334.0; SMILES Cc1ccccc1OCC(O)C[NH2+]CCn1cc(C)c(=O)[nH]c1=O; InChIKey RETPFDTUCPKFEC-UHFFFAOYSA-O; KEGG C11774
Xamoterol (cpd08579): formula C16H26N3O5, charge 1, mass 340.0; SMILES O=C(NCC[NH2+]CC(O)COc1ccc(O)cc1)N1CCOCC1; InChIKey DXPOSRCHIDYWHW-UHFFFAOYSA-O; KEGG C11775
Gepefrine (cpd08580): formula C9H14NO, charge 1, mass 152.0; SMILES CC([NH3+])Cc1cccc(O)c1; InChIKey WTDGMHYYGNJEKQ-UHFFFAOYSA-O; synonyms alpha-Methyl-m-tyramine; KEGG C11776
Iproniazid (cpd08581): formula C9H13N3O, charge 0, mass 179.0; SMILES CC(C)NNC(=O)c1ccncc1; InChIKey NYMGNSNKLVNMIA-UHFFFAOYSA-N; KEGG C11777; MetaCyc IPRONIAZID
3-Acetylmorphine (cpd08582): formula C19H22NO4, charge 1, mass 327.0; SMILES CC(=O)Oc1ccc2c3c1O[C@H]1[C@@H](O)C=C[C@H]4[C@@H](C2)[NH+](C)CC[C@@]341; InChIKey GMLREHXYJDLZOU-LEPYJNQMSA-O; synonyms O(3)-Monoacetylmorphine; KEGG C11778
Heterocodeine (cpd08583): formula C18H22NO3, charge 1, mass 299.0; SMILES CO[C@H]1C=C[C@H]2[C@H]3Cc4ccc(O)c5c4[C@@]2(CC[NH+]3C)[C@H]1O5; InChIKey FNAHUZTWOVOCTL-XSSYPUMDSA-O; KEGG C11779
6-Ethylmorphine (cpd08584): formula C19H24NO3, charge 1, mass 313.0; SMILES CCO[C@H]1C=C[C@H]2[C@H]3Cc4ccc(O)c5c4[C@@]2(CC[NH+]3C)[C@H]1O5; InChIKey SWYNUDMXTNTERF-SSTWWWIQSA-O; KEGG C11780
6-Acetylmorphine (cpd08585): formula C19H22NO4, charge 1, mass 327.0; SMILES CC(=O)O[C@H]1C=C[C@H]2[C@H]3Cc4ccc(O)c5c4[C@@]2(CC[NH+]3C)[C@H]1O5; InChIKey JJGYGPZNTOPXGV-SSTWWWIQSA-O; synonyms 6-O-Monoacetylmorphine; KEGG C11781
Dihydromorphine (cpd08586): formula C17H22NO3, charge 1, mass 287.0; SMILES C[NH+]1CC[C@]23c4c5ccc(O)c4O[C@H]2[C@@H](O)CC[C@H]3[C@H]1C5; InChIKey IJVCSMSMFSCRME-KBQPJGBKSA-O; KEGG C11782; MetaCyc CPD-23747
Echitovenine (cpd08588): formula C23H29N2O4, charge 1, mass 396.0; SMILES COC(=O)C1=C2Nc3ccccc3[C@@]23CC[NH+]2CCC[C@@](C(C)OC(C)=O)(C1)[C@H]23; InChIKey UELNVPGLHDEZFM-PKQGEJGHSA-O; KEGG C11784; reaction: Acetyl-CoA + Minovincinine <=> CoA + Echitovenine (rxn04101)
Morphine N-oxide (cpd08590): formula C17H19NO4, charge 0, mass 301.0; SMILES C[N+]1([O-])CC[C@]23c4c5ccc(O)c4O[C@H]2[C@@H](O)C=C[C@H]3[C@H]1C5; InChIKey AMAPEXTUMXQULJ-APQDOHRLSA-N; KEGG C11786
Nalorphine (cpd08591): formula C19H22NO3, charge 1, mass 311.0; SMILES C=CC[NH+]1CC[C@]23c4c5ccc(O)c4O[C@H]2[C@@H](O)C=C[C@H]3[C@H]1C5; InChIKey UIQMVEYFGZJHCZ-SSTWWWIQSA-O; KEGG C11787
17-Methylmorphinan (cpd08592): formula C17H24N, charge 1, mass 241.0; SMILES C[NH+]1CC[C@]23CCCC[C@H]2[C@H]1Cc1ccccc13; InChIKey IHBSVVZENGBQDY-BBWFWOEESA-O; synonyms N-Methyl morphinan; KEGG C11788
Metazocine (cpd08593): formula C15H22NO, charge 1, mass 231.0; SMILES C[C@H]1[C@H]2Cc3ccc(O)cc3[C@]1(C)CC[NH+]2C; InChIKey YGSVZRIZCHZUHB-COLVAYQJSA-O; KEGG C11789
Phenazocine (cpd08594): formula C22H28NO, charge 1, mass 321.0; SMILES C[C@H]1[C@H]2Cc3ccc(O)cc3[C@]1(C)CC[NH+]2CCc1ccccc1; InChIKey ZQHYKVKNPWDQSL-KNXBSLHKSA-O; KEGG C11790
Bremazocine (cpd08595): formula C20H30NO2, charge 1, mass 315.0; SMILES CC[C@]12CC[NH+](CC3(O)CC3)[C@H](Cc3ccc(O)cc31)C2(C)C; InChIKey ZDXGFIXMPOUDFF-XLIONFOSSA-O; KEGG C11791
Ketobemidone (cpd08596): formula C15H22NO2, charge 1, mass 247.0; SMILES CCC(=O)C1(c2cccc(O)c2)CC[NH+](C)CC1; InChIKey ALFGKMXHOUSVAD-UHFFFAOYSA-O; KEGG C11792
Etorphine (cpd08597): formula C25H34NO4, charge 1, mass 412.0; SMILES CCCC(C)(O)[C@H]1C[C@@]23C=C[C@]1(OC)[C@@H]1Oc4c(O)ccc5c4[C@@]12CC[NH+](C)[C@@H]3C5; InChIKey CAHCBJPUTCKATP-NNFUYEGGSA-O; KEGG C11793
Diprenorphine (cpd08598): formula C26H36NO4, charge 1, mass 426.0; SMILES CO[C@]12CC[C@@]3(C[C@@H]1C(C)(C)O)[C@H]1Cc4ccc(O)c5c4[C@@]3(CC[NH+]1CC1CC1)[C@H]2O5; InChIKey OIJXLIIMXHRJJH-KNLIIKEYSA-O; KEGG C11794
Ethylketocyclazocine (cpd08599): formula C19H26NO2, charge 1, mass 299.0; SMILES CC[C@]12CC[NH+](CC3CC3)[C@H](C(=O)c3ccc(O)cc31)C2C; InChIKey SEJUQQOPVAUETF-SCTOPSOGSA-O; synonyms EKC; KEGG C11795
U 50488 (cpd08600): formula C19H27Cl2N2O, charge 1, mass 368.0; SMILES CN(C(=O)Cc1ccc(Cl)c(Cl)c1)[C@@H]1CCCC[C@H]1[NH+]1CCCC1; InChIKey VQLPLYSROCPWFF-QZTJIDSGSA-O; synonyms U50488; trans-3,4-Dichloro-N-methyl-N-[2-(1-pyrrolidinyl)cyclohexyl]-benzeneacetamide; KEGG C11796
Tifluadom (cpd08601): formula C22H20FN3OS, charge 0, mass 393.0; SMILES CN1c2ccccc2C(c2ccccc2F)=NCC1CNC(=O)c1ccsc1; InChIKey NPGABYHTDVGGJK-UHFFFAOYSA-N; KEGG C11797
Pyrilamine (cpd08602): formula C17H24N3O, charge 1, mass 286.0; SMILES COc1ccc(CN(CC[NH+](C)C)c2ccccn2)cc1; InChIKey YECBIJXISLIIDS-UHFFFAOYSA-O; synonyms Mepyramine; N-(4-methoxybenzyl)-N',N'-dimethyl-N-pyridin-2-ylethane-1,2-diamine; mepyramine; KEGG C11798; MetaCyc CPD-20631
SK&F 91581 (cpd08603): formula C8H14N4S, charge 0, mass 198.0; SMILES CNC(=S)NCCCc1c[nH]cn1; InChIKey RGIDMSNTKAZSFO-UHFFFAOYSA-N; KEGG C11799
Thiaburimamide (cpd08604): formula C8H14N4S2, charge 0, mass 230.0; SMILES CNC(=S)NCCSCc1c[nH]cn1; InChIKey XOJHLCFQADZPHU-UHFFFAOYSA-N; KEGG C11800
4-Methylburimamide (cpd08605): formula C10H19N4S, charge 1, mass 227.0; SMILES CNC(=S)NCCCCc1[nH]c[nH+]c1C; InChIKey UKUMBWIAJWVEDN-UHFFFAOYSA-O; KEGG C11801
Oxaburimamide (cpd08606): formula C8H14N4OS, charge 0, mass 214.0; SMILES CNC(=S)NCCOCc1c[nH]cn1; InChIKey QQUBTDIFERAUKW-UHFFFAOYSA-N; KEGG C11802
Oxmetidine (cpd08607): formula C19H22N5O3S, charge 1, mass 399.0; SMILES Cc1[nH]c[nH+]c1CSCCNc1ncc(Cc2ccc3c(c2)OCO3)c(=O)[nH]1; InChIKey YTBDPHYVGACIPC-UHFFFAOYSA-O; KEGG C11803
Lamtidine (cpd08608): formula C18H29N6O, charge 1, mass 344.0; SMILES Cn1nc(N)nc1NCCCOc1cccc(C[NH+]2CCCCC2)c1; InChIKey NRIGRKAXOLMTSK-UHFFFAOYSA-O; KEGG C11804
Loxtidine (cpd08609): formula C19H30N5O2, charge 1, mass 359.0; SMILES Cn1nc(CO)nc1NCCCOc1cccc(C[NH+]2CCCCC2)c1; InChIKey VTLNPNNUIJHJQB-UHFFFAOYSA-O; synonyms Lavoltidine; KEGG C11805
Pantoprazole (cpd08610): formula C16H15F2N3O4S, charge 0, mass 383.0; SMILES COc1ccnc(CS(=O)c2nc3cc(OC(F)F)ccc3[nH]2)c1OC; InChIKey IQPSEEYGBUAQFF-UHFFFAOYSA-N; KEGG C11806
Lochnerinine (cpd08616): formula C22H27N2O4, charge 1, mass 382.0; SMILES CC[C@@]12CC(C(=O)OC)=C3Nc4cc(OC)ccc4[C@@]34CC[NH+](CC3OC31)[C@@H]24; InChIKey YKTXUUJZENEUGL-MKHRZCKRSA-O; KEGG C11812; reaction: Tabersonine => Lochnerinine (rxn04115)
Isoalangiside (cpd08619): formula C25H31NO10, charge 0, mass 505.0; SMILES C=C[C@H]1[C@H](O[C@@H]2O[C@H](CO)[C@@H](O)[C@H](O)[C@H]2O)OC=C2C(=O)N3CCc4cc(OC)c(O)cc4[C@@H]3C[C@H]21; InChIKey BCYNGTTVQNJTCV-ONGZBVEHSA-N; KEGG C11815; reaction: Demethylisoalangiside <=> Isoalangiside (rxn04119)